A KEGG ortholog group

[Pathways]
  Ribosome biogenesis in eukaryotes (map03008)

[Functional classification]
  KEGG Orthology (KO) > Brite Hierarchies > Protein families: genetic information processing > Ribosome biogenesis
  Ribosome biogenesis > Eukaryotic type > Pre-60S particles > RNases > RNase MRP

Name of this ortholog: ribonuclease MRP protein subunit RMP1
KEGG ortholog K14532
Symbol: RMP1

[Genes in model organisms]
  Saccharomyces cerevisiae (budding yeast): RMP1
  Schizosaccharomyces pombe (fission yeast): rmp1

[References]
  Salinas K et al. Characterization and purification of Saccharomyces cerevisiae RNase MRP reveals a new unique protein component. J Biol Chem 280:11352-60 (2005) PMID:15637077
